Equation: 5 (S)-methylmalonyl-CoA + malonyl-CoA + 5 NADPH + 11 H(+) = 10-deoxymethynolide + 6 CO2 + 5 NADP(+) + 6 CoA + 2 H2O
Left side:
- 5 x (S)-methylmalonyl-CoA [(S)-methylmalonyl-CoA(5−)]: CHEBI:57327; formula C25H35N7O19P3S, charge -5; SMILES C[C@@H](C(=O)[O-])C(=O)SCCNC(=O)CCNC(=O)[C@H](O)C(C)(C)COP(=O)([O-])OP(=O)([O-])OC[C@H]1O[C@@H](n2cnc3c(N)ncnc32)[C@H](O)[C@@H]1OP(=O)([O-])[O-]
- 5 x NADPH [NADPH(4−)]: CHEBI:57783; formula C21H26N7O17P3, charge -4; SMILES NC(=O)C1=CN([C@@H]2O[C@H](COP(=O)([O-])OP(=O)([O-])OC[C@H]3O[C@@H](n4cnc5c(N)ncnc54)[C@H](OP(=O)([O-])[O-])[C@@H]3O)[C@@H](O)[C@H]2O)C=CC1
- malonyl-CoA [malonyl-CoA(5−)]: CHEBI:57384; formula C24H33N7O19P3S, charge -5; SMILES CC(C)(COP(=O)([O-])OP(=O)([O-])OC[C@H]1O[C@@H](n2cnc3c(N)ncnc32)[C@H](O)[C@@H]1OP(=O)([O-])[O-])[C@@H](O)C(=O)NCCC(=O)NCCSC(=O)CC(=O)[O-]
- 11 x H(+) [hydron]: CHEBI:15378; formula H, charge 1; SMILES [H+]
Right side:
- 10-deoxymethynolide: CHEBI:29461; formula C17H28O4, charge 0; SMILES CC[C@H]1OC(=O)[C@H](C)[C@@H](O)[C@@H](C)C[C@@H](C)C(=O)/C=C/[C@H]1C
- 6 x CO2 [carbon dioxide]: CHEBI:16526; formula CO2, charge 0; SMILES O=C=O
- 6 x CoA [coenzyme A(4−)]: CHEBI:57287; formula C21H32N7O16P3S, charge -4; SMILES CC(C)(COP(=O)([O-])OP(=O)([O-])OC[C@H]1O[C@@H](n2cnc3c(N)ncnc32)[C@H](O)[C@@H]1OP(=O)([O-])[O-])[C@@H](O)C(=O)NCCC(=O)NCCS
- 5 x NADP(+) [NADP(3−)]: CHEBI:58349; formula C21H25N7O17P3, charge -3; SMILES NC(=O)c1ccc[n+]([C@@H]2O[C@H](COP(=O)([O-])OP(=O)([O-])OC[C@H]3O[C@@H](n4cnc5c(N)ncnc54)[C@H](OP(=O)([O-])[O-])[C@@H]3O)[C@@H](O)[C@H]2O)c1
- 2 x H2O [water]: CHEBI:15377; formula H2O, charge 0; SMILES O
Reaction SMILES (left to right): C[C@@H](C(=O)[O-])C(=O)SCCNC(=O)CCNC(=O)[C@H](O)C(C)(C)COP(=O)([O-])OP(=O)([O-])OC[C@H]1O[C@@H](N2C=NC3=C2N=CN=C3N)[C@H](O)[C@@H]1OP(=O)([O-])[O-].C[C@@H](C(=O)[O-])C(=O)SCCNC(=O)CCNC(=O)[C@H](O)C(C)(C)COP(=O)([O-])OP(=O)([O-])OC[C@H]1O[C@@H](N2C=NC3=C2N=CN=C3N)[C@H](O)[C@@H]1OP(=O)([O-])[O-].C[C@@H](C(=O)[O-])C(=O)SCCNC(=O)CCNC(=O)[C@H](O)C(C)(C)COP(=O)([O-])OP(=O)([O-])OC[C@H]1O[C@@H](N2C=NC3=C2N=CN=C3N)[C@H](O)[C@@H]1OP(=O)([O-])[O-].C[C@@H](C(=O)[O-])C(=O)SCCNC(=O)CCNC(=O)[C@H](O)C(C)(C)COP(=O)([O-])OP(=O)([O-])OC[C@H]1O[C@@H](N2C=NC3=C2N=CN=C3N)[C@H](O)[C@@H]1OP(=O)([O-])[O-].C[C@@H](C(=O)[O-])C(=O)SCCNC(=O)CCNC(=O)[C@H](O)C(C)(C)COP(=O)([O-])OP(=O)([O-])OC[C@H]1O[C@@H](N2C=NC3=C2N=CN=C3N)[C@H](O)[C@@H]1OP(=O)([O-])[O-].CC(C)(COP(=O)([O-])OP(=O)([O-])OC[C@H]1O[C@@H](N2C=NC3=C2N=CN=C3N)[C@H](O)[C@@H]1OP(=O)([O-])[O-])[C@@H](O)C(=O)NCCC(=O)NCCSC(=O)CC(=O)[O-].NC(=O)C1=CN([C@@H]2O[C@H](COP(=O)([O-])OP(=O)([O-])OC[C@H]3O[C@@H](N4C=NC5=C4N=CN=C5N)[C@H](OP(=O)([O-])[O-])[C@@H]3O)[C@@H](O)[C@H]2O)C=CC1.NC(=O)C1=CN([C@@H]2O[C@H](COP(=O)([O-])OP(=O)([O-])OC[C@H]3O[C@@H](N4C=NC5=C4N=CN=C5N)[C@H](OP(=O)([O-])[O-])[C@@H]3O)[C@@H](O)[C@H]2O)C=CC1.NC(=O)C1=CN([C@@H]2O[C@H](COP(=O)([O-])OP(=O)([O-])OC[C@H]3O[C@@H](N4C=NC5=C4N=CN=C5N)[C@H](OP(=O)([O-])[O-])[C@@H]3O)[C@@H](O)[C@H]2O)C=CC1.NC(=O)C1=CN([C@@H]2O[C@H](COP(=O)([O-])OP(=O)([O-])OC[C@H]3O[C@@H](N4C=NC5=C4N=CN=C5N)[C@H](OP(=O)([O-])[O-])[C@@H]3O)[C@@H](O)[C@H]2O)C=CC1.NC(=O)C1=CN([C@@H]2O[C@H](COP(=O)([O-])OP(=O)([O-])OC[C@H]3O[C@@H](N4C=NC5=C4N=CN=C5N)[C@H](OP(=O)([O-])[O-])[C@@H]3O)[C@@H](O)[C@H]2O)C=CC1.[H+].[H+].[H+].[H+].[H+].[H+].[H+].[H+].[H+].[H+].[H+]>>CC[C@H]1OC(=O)[C@H](C)[C@@H](O)[C@@H](C)C[C@@H](C)C(=O)/C=C/[C@H]1C.O=C=O.O=C=O.O=C=O.O=C=O.O=C=O.O=C=O.NC(=O)C1=CC=C[N+]([C@@H]2O[C@H](COP(=O)([O-])OP(=O)([O-])OC[C@H]3O[C@@H](N4C=NC5=C4N=CN=C5N)[C@H](OP(=O)([O-])[O-])[C@@H]3O)[C@@H](O)[C@H]2O)=C1.NC(=O)C1=CC=C[N+]([C@@H]2O[C@H](COP(=O)([O-])OP(=O)([O-])OC[C@H]3O[C@@H](N4C=NC5=C4N=CN=C5N)[C@H](OP(=O)([O-])[O-])[C@@H]3O)[C@@H](O)[C@H]2O)=C1.NC(=O)C1=CC=C[N+]([C@@H]2O[C@H](COP(=O)([O-])OP(=O)([O-])OC[C@H]3O[C@@H](N4C=NC5=C4N=CN=C5N)[C@H](OP(=O)([O-])[O-])[C@@H]3O)[C@@H](O)[C@H]2O)=C1.NC(=O)C1=CC=C[N+]([C@@H]2O[C@H](COP(=O)([O-])OP(=O)([O-])OC[C@H]3O[C@@H](N4C=NC5=C4N=CN=C5N)[C@H](OP(=O)([O-])[O-])[C@@H]3O)[C@@H](O)[C@H]2O)=C1.NC(=O)C1=CC=C[N+]([C@@H]2O[C@H](COP(=O)([O-])OP(=O)([O-])OC[C@H]3O[C@@H](N4C=NC5=C4N=CN=C5N)[C@H](OP(=O)([O-])[O-])[C@@H]3O)[C@@H](O)[C@H]2O)=C1.CC(C)(COP(=O)([O-])OP(=O)([O-])OC[C@H]1O[C@@H](N2C=NC3=C2N=CN=C3N)[C@H](O)[C@@H]1OP(=O)([O-])[O-])[C@@H](O)C(=O)NCCC(=O)NCCS.CC(C)(COP(=O)([O-])OP(=O)([O-])OC[C@H]1O[C@@H](N2C=NC3=C2N=CN=C3N)[C@H](O)[C@@H]1OP(=O)([O-])[O-])[C@@H](O)C(=O)NCCC(=O)NCCS.CC(C)(COP(=O)([O-])OP(=O)([O-])OC[C@H]1O[C@@H](N2C=NC3=C2N=CN=C3N)[C@H](O)[C@@H]1OP(=O)([O-])[O-])[C@@H](O)C(=O)NCCC(=O)NCCS.CC(C)(COP(=O)([O-])OP(=O)([O-])OC[C@H]1O[C@@H](N2C=NC3=C2N=CN=C3N)[C@H](O)[C@@H]1OP(=O)([O-])[O-])[C@@H](O)C(=O)NCCC(=O)NCCS.CC(C)(COP(=O)([O-])OP(=O)([O-])OC[C@H]1O[C@@H](N2C=NC3=C2N=CN=C3N)[C@H](O)[C@@H]1OP(=O)([O-])[O-])[C@@H](O)C(=O)NCCC(=O)NCCS.CC(C)(COP(=O)([O-])OP(=O)([O-])OC[C@H]1O[C@@H](N2C=NC3=C2N=CN=C3N)[C@H](O)[C@@H]1OP(=O)([O-])[O-])[C@@H](O)C(=O)NCCC(=O)NCCS.[H]O[H].[H]O[H]
Status: approved, chemically balanced.

Enzymes curated in Swiss-Prot (4 proteins, 1 organisms):
- Streptomyces venezuelae: pikAIV (Q9ZGI2; experimental; PMID:10421766, PMID:12379101, PMID:12733905, PMID:17719493); pikAIII (Q9ZGI3; experimental; PMID:10421766, PMID:24965656); pikAII (Q9ZGI4; experimental; PMID:10421766, PMID:21570406); pikAI (Q9ZGI5; experimental; PMID:10421766, PMID:19437523)

Literature: PMID:21570406, PMID:12379101, PMID:24965656, PMID:19437523, PMID:12733905, PMID:10421766, PMID:17719493

Enzyme classification: EC 2.3.1.239, 10-deoxymethynolide syntase
Cross-references: MetaCyc RXN-15103; KEGG R06458
Rhea entry RHEA:43056.
